A human signalling or metabolic network element (an asterisk marks a variant)

Definition
YpkA -| RAC

Steps
1. YpkA (ypkA) inhibits RAC (RAC1, RAC2, RAC3).

Perturbants
- K23472 (YpkA)  ypkA; serine/threonine protein kinase YpkA

Genes
- RAC1; Rac family small GTPase 1 (GeneID 5879)
- RAC2; Rac family small GTPase 2 (GeneID 5880)
- RAC3; Rac family small GTPase 3 (GeneID 5881)

Name of this network: Yersinia YpkA to IGG-FCGR-RAC signaling pathway
KEGG network element N01103, Homo sapiens
Type: Pathogen

Network maps
- Yersinia (nt06183)

Pathways
- Yersinia infection (hsa05135)

Diseases
- Plague (H00297)
- Yersiniosis (H00298)

References
- Groves E et al. Sequestering of Rac by the Yersinia effector YopO blocks Fcgamma receptor-mediated phagocytosis. J Biol Chem 285:4087-98 (2010) doi:10.1074/jbc.M109.071035
- Prehna G et al. Yersinia virulence depends on mimicry of host Rho-family nucleotide dissociation inhibitors. Cell 126:869-80 (2006) doi:10.1016/j.cell.2006.06.056
